# Pravadoline
Type: chemical
Organism: Homo sapiens
Identifier: CID:56463

Targets:
Pravadoline (chemical) down-regulates PTGS2 by chemical inhibition. Other